TRPC5OS (Homo sapiens): relations recorded in Comparative Toxicogenomics Database

TRPC5OS is affected by S-(1,2-dichlorovinyl)-L-cysteine [PMID 35811015]; lipopolysaccharide [PMID 35811015]; malathion [PMID 37047231].